Pathway: 7-cyano-7-deazaguanine biosynthesis
Organism: Campylobacter jejuni subsp. jejuni serotype O:23/36 (strain 81-176)

Class: Purine metabolism

Member: 7-cyano-7-deazaguanine synthase, gene queC (CJJ81176_0043), UniProt A1VX95, EC 6.3.4.20
  7-carboxy-7-carbaguanine + NH4(+) + 2 ATP => 7-cyano-7-carbaguanine + 2 AMP + 2 diphosphate + 2 H(+) [RHEA:27982]
  7-carboxy-7-carbaguanine + ATP + H(+) => 7-carboxyadenylyl-7-carbaguanine + diphosphate [RHEA:85175]
  7-carboxyadenylyl-7-carbaguanine + NH4(+) => 7-amido-7-carbaguanine + AMP + 2 H(+) [RHEA:85179]
  7-amido-7-carbaguanine + ATP => 7-iminomethyladenylyl-7-carbaguanine + diphosphate [RHEA:85183]
  7-iminomethyladenylyl-7-carbaguanine => 7-cyano-7-carbaguanine + AMP + H(+) [RHEA:85187]
  Cofactors: Zn(2+)
  Evidence for the pathway: by sequence model
